EC 1.4.3.12: cyclohexylamine oxidase (BRENDA) (part 2 of 2)

BRENDA reference 764479
Organisms: Arthrobacter sp. TYUT010-15
Protein: A0A7G7Y0T8
Substrates and products: (1R,2R)-2-aminocyclohexanol + O2 + H2O -> cyclohexanone + NH3 + H2O2 (the enzyme shows highly R-selective deamination activity toward beta-amino alcohols); (1R,2R)-2-aminocyclopentanol + O2 + H2O -> cyclopentanone + NH3 + H2O2 (the enzyme shows highly R-selective deamination activity toward beta-amino alcohols); (1R,2S)-1-amino-2-indanol + O2 + H2O -> ? + NH3 + H2O2 (the enzyme shows highly R-selective deamination activity toward beta-amino alcohols); (1S,2R)-1-amino-2-indanol + O2 + H2O -> ? + NH3 + H2O2 (the enzyme shows highly R-selective deamination activity toward beta-amino alcohols); (1S,2S)-2-aminocyclohexanol + O2 + H2O -> cyclohexanone + NH3 + H2O2 (the enzyme shows highly R-selective deamination activity toward beta-amino alcohols); (1S,2S)-2-aminocyclopentanol + O2 + H2O -> cyclopentanone + NH3 + H2O2 (the enzyme shows highly R-selective deamination activity toward beta-amino alcohols)
KM: 0.6 mM for (1R,2S)-1-amino-2-indanol (pH 7.0, 30°C); 0.7 mM for (1S,2R)-1-amino-2-indanol (pH 7.0, 30°C); 0.9 mM for (1S,2S)-2-aminocyclopentanol (pH 7.0, 30°C); 1 mM for (1S,2S)-2-aminocyclohexanol (pH 7.0, 30°C); 1.1 mM for (1R,2R)-2-aminocyclopentanol (pH 7.0, 30°C); 1.3 mM for (1R,2R)-2-aminocyclohexanol (pH 7.0, 30°C)
kcat: 1.2 s-1 for (1S,2R)-1-amino-2-indanol (pH 7.0, 30°C); 1.5 s-1 for (1S,2S)-2-aminocyclohexanol (pH 7.0, 30°C); 1.6 s-1 for (1S,2S)-2-aminocyclopentanol (pH 7.0, 30°C); 4.9 s-1 for (1R,2S)-1-amino-2-indanol (pH 7.0, 30°C); 5.6 s-1 for (1R,2R)-2-aminocyclopentanol (pH 7.0, 30°C); 5.8 s-1 for (1R,2R)-2-aminocyclohexanol (pH 7.0, 30°C)
kcat/KM: 1.5 mM-1 s-1 for (1S,2S)-2-aminocyclohexanol (pH 7.0, 30°C); 1.7 mM-1 s-1 for (1S,2R)-1-amino-2-indanol (pH 7.0, 30°C); 1.8 mM-1 s-1 for (1S,2S)-2-aminocyclopentanol (pH 7.0, 30°C); 4.5 mM-1 s-1 for (1R,2R)-2-aminocyclohexanol (pH 7.0, 30°C); 5.1 mM-1 s-1 for (1R,2R)-2-aminocyclopentanol (pH 7.0, 30°C); 8.2 mM-1 s-1 for (1R,2S)-1-amino-2-indanol (pH 7.0, 30°C)
pH optimum: 7
pH range: 6-10 (pH 6.0: about 70% of maximal activity, pH 10.0: about 65% of maximal activity)
Temperature optimum: 30 °C
Temperature range: 20-50 °C (20°C: about 70% of maximal activity, 50°C: about 60% of maximal activity)
pH stability: 7-10 (20°C, 24 h, more than 80% residual activity)
Thermal stability: 4-30 °C (pH 7.0, 24 h, 100 mM sodium phosphate buffer, more than 70% residual activity); 50 °C (pH 7.0, 24 h, 100 mM sodium phosphate buffer, 10% residual activity)
Cloning: expressed in Escherichia coli BL21
Application: synthesis (deracemization of racemic beta-amino alcohols is conducted by cyclohexylamine oxidase-catalyzed enantioselective deamination and transaminase-catalyzed enantioselective amination to afford (S)-beta-amino alcohols in excellent conversion (78-94%) and enantiomeric excess (above 99%))
Names used: ArCHAO

Gong, R.; Yao, P.; Chen, X.; Feng, J.; Wu, Q.; Lau, P.; Zhu, D. Accessing D-valine synthesis by improved variants of bacterial cyclohexylamine oxidase (2018), ChemCatChem, 10, 387-390 .
Organisms: Microbacterium oxydans, Microbacterium oxydans IH-35A
Substrates and products: L-valine ethyl ester -> D-valine ethyl ester (isomerization reaction) [Microbacterium oxydans, Microbacterium oxydans IH-35A]; racemic phenylalanine ethyl ester -> L-phenylalanine ethyl ester (deracemization reaction) [Microbacterium oxydans, Microbacterium oxydans IH-35A]; racemic valine ethyl ester -> D-valine ethyl ester (deracemization reaction) [Microbacterium oxydans, Microbacterium oxydans IH-35A]
KM: 1.1 mM for L-valine ethyl ester (pH and temperature not specified in the publication, mutant enzyme Y321I) [Microbacterium oxydans]; 1.2 mM for L-valine ethyl ester (pH and temperature not specified in the publication, mutant enzyme Y321I/ M226T) [Microbacterium oxydans]; 1.8 mM for L-valine ethyl ester (pH and temperature not specified in the publication, mutant enzyme Y321I/T198I) [Microbacterium oxydans]; 2.7 mM for L-valine ethyl ester (pH and temperature not specified in the publication, mutant enzyme Y321I/M226T/T198I) [Microbacterium oxydans]; 5 mM for L-valine ethyl ester (pH and temperature not specified in the publication, mutant enzyme T198I) [Microbacterium oxydans]; 5.1 mM for L-valine ethyl ester (pH and temperature not specified in the publication, mutant enzyme M226T) [Microbacterium oxydans]; 5.2 mM for L-valine ethyl ester (pH and temperature not specified in the publication, mutant enzyme L199F) [Microbacterium oxydans]; 5.8 mM for L-valine ethyl ester (pH and temperature not specified in the publication, mutant enzyme Y321I/M226T/T198I/F199F) [Microbacterium oxydans]; 7.5 mM for L-valine ethyl ester (pH and temperature not specified in the publication, wild-type enzyme) [Microbacterium oxydans]
kcat: 0.55 s-1 for L-valine ethyl ester (pH and temperature not specified in the publication, mutant enzyme M226T) [Microbacterium oxydans]; 0.64 s-1 for L-valine ethyl ester (pH and temperature not specified in the publication, wild-type enzyme) [Microbacterium oxydans]; 0.92 s-1 for L-valine ethyl ester (pH and temperature not specified in the publication, mutant enzyme L199F) [Microbacterium oxydans]; 1.09 s-1 for L-valine ethyl ester (pH and temperature not specified in the publication, mutant enzyme T198I) [Microbacterium oxydans]; 1.25 s-1 for L-valine ethyl ester (pH and temperature not specified in the publication, mutant enzyme Y321I) [Microbacterium oxydans]; 2.18 s-1 for L-valine ethyl ester (pH and temperature not specified in the publication, mutant enzyme Y321I/T198I) [Microbacterium oxydans]; 3.1 s-1 for L-valine ethyl ester (pH and temperature not specified in the publication, mutant enzyme Y321I/ M226T) [Microbacterium oxydans]; 3.54 s-1 for L-valine ethyl ester (pH and temperature not specified in the publication, mutant enzyme Y321I/M226T/T198I) [Microbacterium oxydans]; 3.69 s-1 for L-valine ethyl ester (pH and temperature not specified in the publication, mutant enzyme Y321I/M226T/T198I/F199F) [Microbacterium oxydans]
kcat/KM: 0.085 mM-1 s-1 for L-valine ethyl ester (pH and temperature not specified in the publication, wild-type enzyme) [Microbacterium oxydans]; 0.108 mM-1 s-1 for L-valine ethyl ester (pH and temperature not specified in the publication, mutant enzyme M226T) [Microbacterium oxydans]; 0.18 mM-1 s-1 for L-valine ethyl ester (pH and temperature not specified in the publication, mutant enzyme L199F) [Microbacterium oxydans]; 0.22 mM-1 s-1 for L-valine ethyl ester (pH and temperature not specified in the publication, mutant enzyme T198I) [Microbacterium oxydans]; 0.64 mM-1 s-1 for L-valine ethyl ester (pH and temperature not specified in the publication, mutant enzyme Y321I/M226T/T198I/F199F) [Microbacterium oxydans]; 1.1 mM-1 s-1 for L-valine ethyl ester (pH and temperature not specified in the publication, mutant enzyme Y321I) [Microbacterium oxydans]; 1.2 mM-1 s-1 for L-valine ethyl ester (pH and temperature not specified in the publication, mutant enzyme Y321I/T198I) [Microbacterium oxydans]; 1.3 mM-1 s-1 for L-valine ethyl ester (pH and temperature not specified in the publication, mutant enzyme Y321I/M226T/T198I) [Microbacterium oxydans]; 2.54 mM-1 s-1 for L-valine ethyl ester (pH and temperature not specified in the publication, mutant enzyme Y321I/ M226T) [Microbacterium oxydans]
Variants: L199F (2.1fold increase of kcat/Km for the substrate L-valine ethyl ester as compared to wild-type enzyme) [Microbacterium oxydans]; M226T (1.3fold increase of kcat/Km for the substrate L-valine ethyl ester as compared to wild-type enzyme) [Microbacterium oxydans]; T198I (2.55fold increase of kcat/Km for the substrate L-valine ethyl ester as compared to wild-type enzyme) [Microbacterium oxydans]; Y321I (13fold increase of kcat/Km for the substrate L-valine ethyl ester as compared to wild-type enzyme) [Microbacterium oxydans]; Y321I/ M226T (29.8fold increase of kcat/Km for the substrate L-valine ethyl ester as compared to wild-type enzyme. Chemoenzymatic deracemization is applied to prepare D-valine from racemic valine ethyl ester or L-valine ethyl ester in high yield (up to 95%) with excellent optical purity (more than 99% enantiomeric excess) by employing cyclohexylamine oxidase (CHAO) variant Y321I/M226T exhibiting catalytic efficiency that is 30 times higher than that of the wild type enzyme) [Microbacterium oxydans]; Y321I/ M226T/L199F (mutant failed to be expressed) [Microbacterium oxydans]; Y321I/L199F (mutant failed to be expressed) [Microbacterium oxydans]; Y321I/M226T/T198I (15.1fold increase of kcat/Km for the substrate L-valine ethyl ester as compared to wild-type enzyme) [Microbacterium oxydans]; Y321I/M226T/T198I/F199F (7.5fold increase of kcat/Km for the substrate L-valine ethyl ester as compared to wild-type enzyme) [Microbacterium oxydans]; Y321I/T198I (14.2fold increase of kcat/Km for the substrate L-valine ethyl ester as compared to wild-type enzyme) [Microbacterium oxydans]
Application: synthesis (chemoenzymatic deracemization is applied to prepare D-valine from racemic valine ethyl ester or L-valine ethyl ester in high yield (up to 95%) with excellent optical purity (more than 99% enantiomeric excess) by employing cyclohexylamine oxidase (CHAO) variant Y321I/M226T exhibiting catalytic efficiency that is 30times higher than that of the wild type enzyme) [Microbacterium oxydans]
Names used: CHAO [Microbacterium oxydans]

Zhou, H.; Han, Z.G.; Fang, T.; Chen, Y.Y.; Ning, S.B.; Gan, Y.T.; Yan, D.Z. Characterization of a new cyclohexylamine oxidase from Acinetobacter sp. YT-02 (2018), Front. Microbiol., 9, 2848 .
Organisms: Acinetobacter sp. YT-02
Natural substrates and products: cyclohexylamine + O2 + H2O -> cyclohexanone + NH3 + H2O2
Substrates and products: 2-methylcyclohexanamine + O2 + H2O -> 2-methylcyclohexanone + NH3 + H2O2 (22% of the activity with cyclohexylamine); 4-methylcyclohexanamine + O2 + H2O -> 4-methylcyclohexanone + NH3 + H2O2 (41% of the activity with cyclohexylamine); cycloheptylamine + O2 + H2O -> cycloheptanone + NH3 + H2O2 (55% of the activity with cyclohexylamine); cyclopentylamine + O2 + H2O -> cyclopentanone + NH3 + H2O2 (7% of the activity with cyclohexylamine)
Inhibitors (-): Ba2+ (2 mM, 10% loss of activity); Co2+ (2 mM, 15% loss of activity); K+ (2 mM, 17% loss of activity); Mg2+ (2 mM, 28% loss of activity)
KM: 0.25 mM for Cyclohexylamine (pH 7.0, 50°C); 0.25 mM for Cyclohexylamine (pH 7.0, 30°C)
kcat: 432 s-1 for Cyclohexylamine (pH 7.0, 30°C); 523 s-1 for Cyclohexylamine (pH 7.0, 50°C)
Subunits: dimer
Molecular weight: 91000 Da (gel filtration)
pH optimum: 7
pH range: 7-9 (the enzyme retains more than 60% residual activity at pH 7.0-9.0)
Temperature optimum: 50 °C
Temperature range: 30-60 °C (30°C: about 70% of maximal activity, 60°C: about 70% of maximal activity)
pH stability: 7-9 (enzyme activity is maintained at more than 50% level after incubation for 30 min at pH 7.0-9.0)
Thermal stability: 40 °C (30 min, pH 7.0, more than 40% activity of the enzyme is retained); 50 °C (30 min, activity decreases rapidly when the temperature is higher than 50°C)
Cloning: expressed in Escherichia coli BL21 (DE3)
Purification: Ni affinity chromatography
Application: environmental protection (as a potential biocatalyst, the enzyme is promising in controlling cyclohexylamine pollution and deracemization of chiral amines)
Names used: CF596_10820; CHAO
kcat/KM Value [1/(mM*s)]: 1724 (pH 7.0, 30°C); 2075 (pH 7.0, 50°C)